Reaction: H2O2 + m-Hydroxyanisole <-> 2 H2O + Oxidized donor (SABIO-RK)

Armoracia rusticana: peroxidase (EC 1.11.1.7), PRXC1C (P15233), PRXC1B (P15232). Source: Kinetic characterization of phenol and aniline derivates as substrates of peroxidase (PMID 15493874).
  - m-Hydroxyanisole + H2O2 => Oxidized donor + H2O; pH 7; Km(H2O2) 2.5e-05 ± 3e-06 M, rate const. 1.2e+05 ± 1e+04 M^-1 s^-1, kcat 430 ± 30 s^-1, Km(m-Hydroxyanisole) 0.0035 ± 0.0004 M, rate const. 540 ± 70 s^-1, rate const. 2170 ± 121 s^-1, concentration(unknown compound) 1e-10 to 1e-09 M, rate const. 1.7e+07 ± 1.4e+06 M^-1 s^-1